# VPS30, Vps30p (Saccharomyces cerevisiae S288c)

Lipid-related gene in the LIPID MAPS Proteome Database (LMP006825). Gene ID 855983. UniProt Q02948.

Synonyms: APG6; ATG6; VPT30
Function: Required for cytoplasm to vacuole transport (Cvt), autophagy, nucleophagy, and mitophagy, as a part of the autophagy- specific VPS34 PI3-kinase complex I. This complex is essential to recruit the ATG8-phosphatidylinositol conjugate and the ATG12-ATG5 conjugate to the pre-autophagosomal structure. Also involved in endosome-to-Golgi retrograde transport as part of the VPS34 PI3- kinase complex II. This second complex is required for the endosome-to-Golgi retrieval of PEP1 and KEX2, and the recruitment of VPS5 and VPS7, two components of the retromer complex, to endosomal membranes (probably through the synthesis of a specific pool of phosphatidylinositol 3-phosphate recruiting the retromer to the endosomes). Plays also a role in regulation of filamentous growth. {ECO:0000269 PubMed:11157979, ECO:0000269 PubMed:11689437, ECO:0000269 PubMed:12244127, ECO:0000269 PubMed:16267277, ECO:0000269 PubMed:17404498, ECO:0000269 PubMed:17700056, ECO:0000269 PubMed:18182384, ECO:0000269 PubMed:18701704, ECO:0000269 PubMed:19131141, ECO:0000269 PubMed:22437838, ECO:0000269 PubMed:8224160, ECO:0000269 PubMed:9105038, ECO:0000269 PubMed:9712845}.
Similarity: Belongs to the beclin family
Similarity: Belongs to the beclin family. {ECO:0000305}.
Subcellular Location: Endosome membrane; Peripheral membrane protein. Vacuole membrane; Peripheral membrane protein. Preautophagosomal structure membrane; Peripheral membrane protein. Note=With the VPS34 PI3-kinase complex I, localizes to the vacuole-isolation membrane contact site (VICS) during isolation membrane (IM) expansion. The IM is a membrane sac generated from the pre-autophagosomal structure that ultimately expands to become a mature autophagosome.
Subunit: Component of the autophagy-specific VPS34 PI3-kinase complex I composed of VPS15, VPS30, VPS34, ATG14 and ATG38; and of the VPS34 PI3-kinase complex II composed of VPS15, VPS30, VPS34 and VPS38
Subunit: Component of the autophagy-specific VPS34 PI3-kinase complex I composed of VPS15, VPS30, VPS34, ATG14 and ATG38; and of the VPS34 PI3-kinase complex II composed of VPS15, VPS30, VPS34 and VPS38. {ECO:0000269 PubMed:24165940}.
KEGG pathways: Regulation of autophagy
GO process: autophagy (IMP); CVT pathway (IMP); late endosome to vacuole transport (IMP); macroautophagy (IMP); peroxisome degradation (IMP); phosphatidylinositol biosynthetic process (IMP); piecemeal microautophagy of nucleus (IMP); protein targeting to vacuole (IDA); retrograde transport, endosome to Golgi (IMP)
GO component: cytoplasm (IDA); endosome (IEA); extrinsic component of membrane (IDA); phosphatidylinositol 3-kinase complex, class III, type I (IDA); phosphatidylinositol 3-kinase complex, class III, type II (IDA); vacuole (IEA)
Domains: Atg6/Beclin